Organism: Rattus norvegicus
Source: iPTMnet
Note: the organism is that of the substrates

Substrates (phosphorylation sites) (1):
- Mtor (mechanistic target of rapamycin kinase): S2448 (UniProt); PMID 24187137

Enzyme: RPS6KB1
